Relations of Homo sapiens CTC1 in Comparative Toxicogenomics Database, through Pathway Commons
This database curates links between chemicals and genes. Its gene-to-gene pairs are inferred by rule, often only because both genes are linked to the same chemical, so the cited papers may not show a direct effect.

CTC1 has its expression controlled by NOG [PMID 27188386].
CTC1 is affected by 4,4'-sulfonyldiphenol [PMID 31601247]; Arsenic [PMID 25304211]; Vincristine [PMID 23649840]; acrolein [PMID 32699268]; aflatoxin B1 [PMID 27153756]; alpha-pinene [PMID 32699268]; amiodarone [PMID 19774075]; benzo[a]pyrene [PMID 27901495]; cyclosporin A [PMID 25562108, 27989131]; dicrotophos [PMID 28302478]; disodium selenite [PMID 18175754]; dorsomorphin [PMID 27188386]; doxorubicin [PMID 29803840]; formaldehyde [PMID 23649840]; fulvestrant [PMID 31601247]; methyl methanesulfonate [PMID 23649840, 26011545]; ozone [PMID 32699268]; p-chloromercuribenzoic acid [PMID 26272509, 27188386]; paracetamol [PMID 22230336]; quercetin [PMID 21632981]; sunitinib [PMID 31533062]; volatile organic compound [PMID 32699268].